LEPROTL1 (leptin receptor overlapping transcript-like 1)
Signalling relations curated in SPIKE. Organism: Homo sapiens.

- Interacts with: KLRG1 (IP) [PMID 16189514]